SynGO synapse annotation of Chrne
Organism: Mus musculus
Type: Gene Ontology causal activity model
Rationale: Localization of the fetal nACHR subunit epsylon to motor endplates (stained with alpha-BTX) is shown with an anti-epsilon anitbody. The localization of the epsilon-containing nACHR under study is without a single doubt in the postsynaptic specialization membrane. - Based on the known transmembrane topology of the protein, the "integral component of ... membrane" term was chosen.. Experimental description: "Delayed expression of the AChR ε-subunit in leg muscles of the MyoD-/- mice"

Annotated activities:
1. activity of Chrne [confocal microscopy, immunodetection assay: PMID 12832540]
   occurs in: postsynaptic specialization membrane (part of neuromuscular junction) [PMID 12832540]

Gene products: Chrne